superpathway of megalomicin A biosynthesis

Organisms with evidence: Escherichia coli str. K-12 substr. MG1655, Saccharopolyspora spinosa, Haloferax volcanii, Streptomyces antibioticus, Saccharopolyspora erythraea NRRL 2338, Escherichia coli, Streptomyces sp. KCTC 0041BP, Aneurinibacillus thermoaerophilus, Streptomyces venezuelae, Actinoalloteichus caeruleus, Streptomyces argillaceus, Streptomyces ravidus, Streptomyces fradiae, Streptomyces peucetius subsp. caesius, Sulfurisphaera tokodaii, Micromonospora megalomicea, Streptomyces venezuelae ATCC 10712, Amycolatopsis orientalis, Saccharopolyspora erythraea, Escherichia coli O7:K1
Source: MetaCyc
The source copy stores no step order; order and directions below are inferred from shared metabolites.

Reactions in order:
1. dTTP + α-D-glucopyranose 1-phosphate + H+ => dTDP-α-D-glucose + diphosphate (EC 2.7.7.24; DTDPGLUCOSEPP-RXN)
   enzyme: dTDP-glucose pyrophosphorylase [Escherichia coli], encoded by rffH (b3789); located in cytosol
   enzyme: glucose-1-phosphate thymidylyltransferase [Saccharopolyspora spinosa], encoded by gtt (Q93EK1)
   enzyme: glucose-1-phosphate thymidylyltransferase [Haloferax volcanii], encoded by agl11 (HVO_2057)
   enzyme: glucose-1-phosphate thymidylyltransferase [Streptomyces antibioticus], encoded by oleS (Q9RR29)
   enzyme: glucose-1-phosphate thymidylyltransferase [Saccharopolyspora erythraea], encoded by rfbA (A4FPS2)
   enzyme: glucose-1-phosphate thymidylyltransferase [Escherichia coli], encoded by rmlA (Q6E7F3)
   enzyme: glucose-1-phosphate thymidylyltransferase [Streptomyces sp. KCTC 0041BP], encoded by gerD (Q331R2)
   enzyme: glucose-1-phosphate thymidylyltransferase [Aneurinibacillus thermoaerophilus], encoded by rmlA (Q6T1W3)
   enzyme: glucose-1-phosphate thymidylyltransferase [Streptomyces venezuelae], encoded by desIII (Q9ZGH2), jadQ
   enzyme: glucose-1-phosphate thymidylyltransferase [Actinoalloteichus caeruleus], encoded by novV (Q9L9E6)
   enzyme: dTDP-glucose pyrophosphorylase [Escherichia coli], encoded by rfbA (b2039); cofactors: Mg2+; inhibited by UDP-D-glucose (competitive), diphosphate, dTDP-β-L-rhamnose, dTDP-α-D-glucose; located in cytosol
   enzyme: glucose-1-phosphate thymidylyltransferase, gene not recorded
   enzyme: glucose-1-phosphate thymidylyltransferase [Streptomyces argillaceus], encoded by mtmD (Q194R4)
   enzyme: glucose-1-phosphate thymidylyltransferase [Streptomyces ravidus], encoded by ravd (D1H0J0)
   enzyme: glucose-1-phosphate thymidylyltransferase [Streptomyces fradiae], encoded by tylA1 (Q54143)
   enzyme: glucose-1-phosphate thymidylyltransferase [Streptomyces peucetius subsp. caesius], encoded by dnmL (C6K8M0)
   enzyme: glucose-1-phosphate thymidylyltransferase [Sulfolobus tokodaii], encoded by ST0452 (STK_04520); cofactors: Mg2+
   enzyme: glucose-1-phosphate thymidylyltransferase [Micromonospora megalomicea], encoded by megL
2. dTDP-α-D-glucose => H2O + dTDP-4-dehydro-6-deoxy-α-D-glucopyranose (EC 4.2.1.46; DTDPGLUCDEHYDRAT-RXN)
   enzyme: dTDP-glucose 4,6-dehydratase [Streptomyces sp. KCTC 0041BP], encoded by gerE (Q331R3); cofactors: NAD+
   enzyme: dTDP-glucose 4,6-dehydratase [Escherichia coli], encoded by rmlB (Q6E7F4)
   enzyme: dTDP-glucose 4,6-dehydratase [Aneurinibacillus thermoaerophilus], encoded by rmlB (Q6T1W2)
   enzyme: dTDP-glucose 4,6-dehydratase [Streptomyces venezuelae], encoded by desIV (Q9ZGH3), jadT (Q939Q5)
   enzyme: dTDP-glucose 4,6-dehydratase [Actinoalloteichus caeruleus], encoded by novT (Q9L9E8)
   enzyme: dTDP-glucose 4,6-dehydratase, gene not recorded
   enzyme: dTDP-glucose 4,6-dehydratase [Streptomyces fradiae], encoded by tylA2 (Q54144)
   enzyme: dTDP-glucose 4,6-dehydratase [Escherichia coli], encoded by rfbB (b2041); cofactors: NAD+; inhibited by R'C(R)SH, dTDP-6-deoxy-α-D-glucose (competitive); located in cytosol
   enzyme: dTDP-glucose 4,6-dehydratase [Streptomyces argillaceus], encoded by mtmE (Q194R3)
   enzyme: dTDP-D-glucose 4,6-dehydratase [Streptomyces peucetius subsp. caesius], encoded by dnmM (Q9R5L1); cofactors: NAD+
   enzyme: dTDP-glucose 4,6-dehydratase [Streptomyces ravidus], encoded by ravE (D1H0J1); cofactors: NAD+
   enzyme: dTDP-glucose 4,6-dehydratase [Streptomyces antibioticus], encoded by oleE (Q9RR28)
   enzyme: dTDP-glucose-4,6-dehydratase [Haloferax volcanii], encoded by agl12 (HVO_2059)
   enzyme: dTDP-glucose 4,6-dehydratase [Saccharopolyspora erythraea], encoded by gdh (Q54116); cofactors: NAD+; inhibited by dTTP (competitive), dTDP (competitive)
   enzyme: dTDP-glucose 4,6-dehydratase [Escherichia coli], encoded by rffG (b3788); cofactors: NAD+; located in cytosol
   enzyme: dTDP-glucose 4,6-dehydratase [Saccharopolyspora spinosa], encoded by gdh (Q93EK0); activated by NAD+
   enzyme: dTDP-glucose 4,6-dehydratase [Micromonospora megalomicea], encoded by megM
3. dTDP-4-dehydro-6-deoxy-α-D-glucopyranose => dTDP-2,6-dideoxy-D-glycero-hex-2-enos-4-ulose + H2O + H+ (RXN-12404)
   enzyme: dTDP-4-dehydro-6-deoxy-D-glucose 2,3-dehydratase [Streptomyces argillaceus], encoded by mtmV (Q194Q2)
   enzyme: dTDP-4-dehydro-6-deoxy-D-glucose 2,3-dehydratase [Saccharopolyspora spinosa], encoded by spnO (A8926_6443)
   enzyme: dTDP-4-dehydro-6-deoxy-D-glucose 2,3-dehydratase [Saccharopolyspora erythraea], encoded by eryBVI (A4F7N4)
   enzyme: dTDP-4-dehydro-6-deoxy-D-glucose 2,3-dehydratase [Amycolatopsis orientalis], encoded by evaA (O52793)
   enzyme: dTDP-4-dehydro-6-deoxy-D-glucose 2,3-dehydratase [Streptomyces antibioticus], encoded by oleV (Q9RR31)
   enzyme: dTDP-4-dehydro-6-deoxy-D-glucose 2,3-dehydratase [Micromonospora megalomicea], encoded by megBVI (Q9F841)
   enzyme: dTDP-4-dehydro-6-deoxy-D-glucose 2,3-dehydratase [Streptomyces venezuelae], encoded by jadO (Q9AL96)
4. dTDP-2,6-dideoxy-D-glycero-hex-2-enos-4-ulose + NAD(P)H + 2 H+ => dTDP-4-dehydro-2,6-dideoxy-α-D-allose + NAD(P)+ (EC 1.17.1.-; RXN-12940)
   enzyme: dTDP-(2R,6S)-6-hydroxy-2-methyl-3-oxo-3,6-dihydro-2H-pyran-4-olate 3-ketoreductase (dTDP-4-dehydro-2,6-dideoxy-α-D-allose-forming) [Micromonospora megalomicea], encoded by megBIIb (Q9F833) + megBIIa (Q9F825)
   enzyme: dTDP-(2R,6S)-6-hydroxy-2-methyl-3-oxo-3,6-dihydro-2H-pyran-4-olate 3-ketoreductase (dTDP-4-dehydro-2,6-dideoxy-α-D-allose-forming) [Saccharopolyspora erythraea], encoded by eryBII (A4F7P4)
5. S-adenosyl-L-methionine + dTDP-4-dehydro-2,6-dideoxy-α-D-allose => S-adenosyl-L-homocysteine + dTDP-4-dehydro-3-C-methyl-2,6-dideoxy-α-L-allose + H+ (EC 2.1.1.-; RXN-12941)
   enzyme: dTDP-4-dehydro-2,6-dideoxy-α-D-allose 3-C-methyltransferase [Saccharopolyspora erythraea], encoded by eryBIII (A4F7P8)
6. dTDP-4-dehydro-3-C-methyl-2,6-dideoxy-α-L-allose => dTDP-4-dehydro-3-C-methyl-2,6-dideoxy-β-L-galactose (EC 5.1.3.-; RXN-12942)
   enzyme: dTDP-4-dehydro-3-C-methyl-2,6-dideoxy-α-L-allose 5-epimerase, gene not recorded
   enzyme: dTDP-4-dehydro-3-C-methyl-2,6-dideoxy-alpha-L-allose 5-epimerase [Saccharopolyspora erythraea], encoded by eryBVII
7. dTDP-4-dehydro-3-C-methyl-2,6-dideoxy-β-L-galactose + NADPH + H+ => dTDP-β-L-mycarose + NADP+ (EC 1.1.1.-; RXN-12935)
   enzyme: dTDP-4-dehydro-3-methyl-2,6-dideoxy-α-L-galactose 4-ketoreductase [Saccharopolyspora erythraea], encoded by eryBIV (A4F7N7)
8. propanoyl-CoA + 6 (S)-methylmalonyl-CoA + 6 NADPH + 12 H+ => 6-deoxyerythronolide B + 7 coenzyme A + 6 CO2 + H2O + 6 NADP+ (EC 2.3.1.94; ERYTHRONOLIDE-SYNTHASE-RXN)
   enzyme: 6-deoxyerythronolide B synthase [Saccharopolyspora erythraea], encoded by eryA1 (Q03131) + eryA2 (Q03132) + eryA3 (Q03133); cofactors: 4'-phosphopantetheine
9. 6-deoxyerythronolide B + oxygen + 2 reduced ferredoxin [iron-sulfur] cluster + 2 H+ => erythronolide B + H2O + 2 oxidized ferredoxin [iron-sulfur] cluster (EC 1.14.15.35; RXN-12918)
   enzyme: 6-deoxyerythronolide B 6S-monooxygenase, gene not recorded; cofactors: heme b
   enzyme: 6-deoxyerythronolide B monooxygenase [Saccharopolyspora erythraea], encoded by eryF
10. dTDP-β-L-mycarose + erythronolide B <=> 3-α-mycarosylerythronolide B + dTDP + H+ (EC 2.4.1.328; RXN-12933)
   enzyme: dTDP-L-mycarosyl: erythronolide B mycarosyltransferase [Saccharopolyspora erythraea], encoded by eryBV (A4F7N6)
   follows step 7
11. dTDP-4-dehydro-6-deoxy-α-D-glucopyranose + L-glutamate <=> dTDP-viosamine + 2-oxoglutarate (EC 2.6.1.33; 2.6.1.33-RXN)
   enzyme: dTDP-4-amino-4,6-dideoxy-D-glucose transaminase [Streptomyces venezuelae], encoded by desI (Q9ZGH0); cofactors: pyridoxal 5'-phosphate
   enzyme: dTDP-4-amino-4,6-dideoxy-D-glucose transaminase [Saccharopolyspora erythraea], encoded by eryCIV (A4F7N3)
   enzyme: dTDP-4-amino-4,6-dideoxy-D-glucose transaminase [Escherichia coli O7:K1], encoded by vioA (Q9XCW4); cofactors: pyridoxal 5'-phosphate; inhibited by Co2+
   follows step 2
12. S-adenosyl-L-methionine + dTDP-viosamine + a reduced unknown electron carrier => dTDP-3-dehydro-4,6-deoxy-α-D-glucose + ammonium + L-methionine + 5'-deoxyadenosine + an oxidized unknown electron carrier + H+ (EC 4.3.1.30; RXN-12769)
   enzyme: dTDP-4-amino-4,6-dideoxy-D-glucose deaminase [Saccharopolyspora erythraea], encoded by eryCV (A4F7N2)
   enzyme: dTDP-4-amino-4,6-dideoxy-D-glucose deaminase [Streptomyces venezuelae], encoded by desII (Q9ZGH1); cofactors: a [4Fe-4S] iron-sulfur cluster
13. dTDP-3-dehydro-4,6-deoxy-α-D-glucose + L-glutamate <=> dTDP-3-amino-3,4,6-trideoxy-α-D-glucopyranose + 2-oxoglutarate (EC 2.6.1.106; RXN-12768)
   enzyme: dTDP-3-dehydro-4,6-deoxy-α-D-glucose transaminase [Micromonospora megalomicea], encoded by megDII (Q9F837)
   enzyme: dTDP-3-oxo-3,4,6-trideoxy-α-D-glucopyranose transaminase [Saccharopolyspora erythraea], encoded by eryCI (SACE_0734); cofactors: pyridoxal 5'-phosphate
   enzyme: dTDP-3-oxo-3,4,6-trideoxy-α-D-glucopyranose transaminase [Streptomyces venezuelae], encoded by desV (Q9ZGH4); cofactors: pyridoxal 5'-phosphate
14. 2 S-adenosyl-L-methionine + dTDP-3-amino-3,4,6-trideoxy-α-D-glucopyranose => 2 S-adenosyl-L-homocysteine + dTDP-D-desosamine + 2 H+ (EC 2.1.1.234; RXN-12767)
   enzyme: dTDP-3-amino-3,4,6-trideoxy-α-D-glucopyranose N,N-dimethyltransferase [Micromonospora megalomicea], encoded by megDIII (Q9F836)
   enzyme: dTDP-3-amino-3,4,6-trideoxy-α-D-glucopyranose N,N-dimethyltransferase [Streptomyces venezuelae], encoded by desVI (Q9ZGH6)
   enzyme: dTDP-3-amino-3,4,6-trideoxy-α-D-glucopyranose N,N-dimethyltransferase [Saccharopolyspora erythraea], encoded by eryCVI (A4F7N5)
15. dTDP-D-desosamine + 3-α-mycarosylerythronolide B => erythromycin D + dTDP + H+ (EC 2.4.1.278; RXN-12808)
   enzyme: 3-L-mycarosyl erythronolide B desosaminyltransferase [Saccharopolyspora erythraea], encoded by eryCIII (SACE_0726) + eryCII (SACE_0725)
   follows step 10
16. erythromycin D + oxygen + NADPH + H+ => erythromycin C + H2O + NADP+ (EC 1.14.13.154; RXN-12925)
   enzyme: erythromycin D C-12 hydroxylase, gene not recorded
   enzyme: erythromycin D C-12 monooxygenase [Saccharopolyspora erythraea], encoded by eryK (SACE_0713); cofactors: heme b
   enzyme: erythromycin D C-12 monooxygenase [Micromonospora megalomicea], encoded by megK
17. dTDP-2,6-dideoxy-D-glycero-hex-2-enos-4-ulose + H+ => dTDP-3,4-didehydro-2,6-dideoxy-α-D-glucose (RXN-12943; spontaneous)
   follows step 3
18. dTDP-3,4-didehydro-2,6-dideoxy-α-D-glucose + L-glutamate <=> dTDP-3-amino-4-dehydro-2,3,6-trideoxy-α-D-glucose + 2-oxoglutarate (EC 2.6.1.-; RXN-15233)
   enzyme: dTDP-3,4-didehydro-2,6-dideoxy-α-D-glucose aminotransferase [Amycolatopsis orientalis], encoded by evaB (O52807); cofactors: pyridoxal 5'-phosphate
   enzyme: dTDP-2,6-dideoxy-D-glycero-hex-2-enos-4-ulose transaminase [Micromonospora megalomicea], encoded by megDII (Q9F837)
19. 2 S-adenosyl-L-methionine + dTDP-3-amino-4-dehydro-2,3,6-trideoxy-α-D-glucose => 2 S-adenosyl-L-homocysteine + dTDP-3-N,N-dimethylamino-4-oxo-2,3,6-trideoxy-α-D-glucose + 2 H+ (EC 2.1.1.-; RXN-13667)
   enzyme: dTDP-3-amino-4-oxo-2,3,6-trideoxy-α-D-glucose N,N-dimethyltransferase [Micromonospora megalomicea], encoded by megDIII (Q9F836)
20. dTDP-3-N,N-dimethylamino-4-oxo-2,3,6-trideoxy-α-D-glucose => dTDP-3-N,N-dimethylamino-4-oxo-2,3,6-trideoxy-α-L-glucose (EC 5.1.3.-; RXN-13659)
   enzyme: dTDP-3-N,N-dimethylamino-4-oxo-2,3,6-trideoxy-α-D-glucose 5-epimerase [Micromonospora megalomicea], encoded by megDIV (Q9F835)
21. dTDP-3-N,N-dimethylamino-4-oxo-2,3,6-trideoxy-α-L-glucose + NADPH + H+ => dTDP-L-megosamine + NADP+ (EC 1.1.1.-; RXN-13660)
   enzyme: dTDP-3-N,N-dimethylamino-4-oxo-2,3,6-trideoxy-α-L-glucose 4-ketoreductase [Micromonospora megalomicea], encoded by megDV (Q9F834)
22. erythromycin C + dTDP-L-megosamine => megalomicin A + dTDP + H+ (EC 2.4.1.-; RXN-13661)
   enzyme: dTDP-L-megosamine:erythromycin C L-megosaminyltransferase [Micromonospora megalomicea], encoded by megDI (Q9F839)
   follows step 16

Genes (68): rffH, gtt, agl11, oleS, rfbA, rmlA, gerD, desIII, novV, mtmD, ravd, tylA1, dnmL, ST0452, megL, jadQ, gerE, rmlB, desIV, novT, tylA2, rfbB, jadT, mtmE, dnmM, ravE, oleE, agl12, gdh, rffG, megM, mtmV, spnO, eryBVI, evaA, oleV, megBVI, jadO, megBIIb, megBIIa, eryBII, eryBIII, eryBVII, eryBIV, eryA1, eryA2, eryA3, eryF, eryBV, desI, eryCIV, vioA, eryCV, desII, megDII, eryCI, desV, megDIII, desVI, eryCVI, eryCIII, eryCII, eryK, megK, evaB, megDIV, megDV, megDI

Identifier: PWY-7110
Pathway class: Macrolide Antibiotic Biosynthesis
Sub-pathways: dTDP-D-desosamine biosynthesis; dTDP-beta-L-mycarose biosynthesis; dTDP-beta-L-megosamine biosynthesis; erythromycin D biosynthesis; megalomicin A biosynthesis
Expected taxonomic range: Bacteria
Key reactions: dTDP-3-N,N-dimethylamino-4-oxo-2,3,6-trideoxy-alpha-L-glucose 4-ketoreductase; dTDP-4-dehydro-3-methyl-2,6-dideoxy-alpha-L-galactose 4-ketoreductase; dTDP-3-amino-3,4,6-trideoxy-alpha-D-glucopyranose N,N-dimethyltransferase
